Type: synthetic organic

Targets:
- NIMA related kinase 1 [NEK1] (inhibitor, inhibition; pIC50 6.8; human; PMID 20936789)
- NIMA related kinase 2 [NEK2] (inhibitor, inhibition; pIC50 6.6; human; PMID 20936789)

Ligand: compound 31 [PMID: 20936789]